# Unfolded_Proteins
Type: stimulus
Organism: Homo sapiens
Identifier: SIGNOR-ST22

Curated causal relations that act on it:
UBQLN2 (Ubiquilin-2) down-regulates Unfolded_Proteins (stimulus) (indirect).
  Evidence (PMID 27477512; Mus musculus): UBQLN2 recognizes client-bound HSP70 and links it to the proteasome to allow for the degradation of aggregated and misfolded proteins.

XBP1 (X-box-binding protein 1) down-regulates Unfolded_Proteins (stimulus) (indirect).
  Evidence (PMID 15598891; Homo sapiens): ATF6 and XBP1 are transcription factors activated specifically in response to endoplasmic reticulum (ER) stress. Three cis-acting elements capable of binding to ATF6, XBP1 or both have been identified to date, namely ER stress-response element (ERSE), unfolded protein response element (UPRE) and ERSE-II. ERSE controls the expression of ER-localized molecular chaperones such as BiP that can refold unfolded proteins in the ER; transcription from ERSE is fully activated by ATF6 even in the absence of XBP1. In contrast, transcription from UPRE depends solely on XBP1 and it has been suggested that UPRE may control the expression of components of the ER-associated degradation system that can degrade unfolded proteins in the ER.